A biochemical reaction

Equation:
3'-N-Debenzoyltaxol + Benzoyl-CoA <=> Paclitaxel + CoA

Compounds:
  CoA (C00010, C21H36N7O16P3S)
  Benzoyl-CoA (C00512, C28H40N7O17P3S)
  Paclitaxel (C07394, C47H51NO14)
  3'-N-Debenzoyltaxol (C16524, C40H47NO13)

Substrate-product pairs:
  CoA / Benzoyl-CoA (RC00004)
  Paclitaxel / 3'-N-Debenzoyltaxol (RC00064)

Pathways:
  Diterpenoid biosynthesis (map00904)
  Metabolic pathways (map01100)
  Biosynthesis of secondary metabolites (map01110)

This reaction is benzoyl-CoA:3'-N-debenzoyltaxol 3'-N-benzoyltransferase.
KEGG reaction R08171

Enzymes:
  3'-N-debenzoyltaxol N-benzoyltransferase (EC 2.3.1.321)
  (EC 2.3.1.-)

Orthologs:
  3'-N-debenzoyltaxol N-benzoyltransferase (DBTNBT, K27850)

Cross-references:
  RHEA: 33690
